mRNA Capping

Organism: Homo sapiens
Source: Reactome R-HSA-72086; GO: 7-methylguanosine mRNA capping (GO:0006370)

The 5'-ends of all eukaryotic pre-mRNAs studied thus far are converted to cap structures. The cap is thought to influence splicing of the first intron, and is bound by 'cap-binding' proteins, CBP80 and CBP20, in the nucleus. The cap is important for translation initiation, and it also interacts with the poly(A)terminus, via proteins, resulting in circularization of the mRNA to facilitate multiple rounds of translation. The cap is also important for mRNA stability, protecting it from 5' to 3' nucleases, and is required for mRNA export to the cytoplasm.
The capping reaction usually occurs very rapidly on nascent transcripts; after the synthesis of only a few nucleotides by RNA polymerase II. The capping reaction involves the conversion of the 5'-end of the nascent transcript from a triphosphate to a diphosphate by a RNA 5'-triphosphatase, followed by the addition of a guanosine monophosphate by the mRNA guanylyltransferase, to form a 5'-5'-triphosphate linkage. This cap is then methylated by 2'-O-methyltransferases.
PMID: 11909521, 10395561, 3326038, 11017188

Parent pathway: Metabolism of RNA

Steps in order:

Step 1: RNA Polymerase II CTD (phosphorylated) binds to CE
Reaction: RNGTT + Pol II transcription complex with (ser5) phosphorylated CTD containing extruded transcript to +30 → RNA Pol II with phosphorylated CTD: CE complex
Compartment: nucleoplasm
At the beginning of this reaction, 1 molecule of 'mRNA capping enzyme', and 1 molecule of 'Pol II transcription complex with (ser5) phosphorylated CTD containing extruded transcript to +30' are present. At the end of this reaction, 1 molecule of 'RNA Pol II with phosphorylated CTD: CE complex' is present.
This reaction takes place in the 'nucleus'.
Where:
  Pol II transcription complex with (ser5) phosphorylated CTD containing extruded transcript to +30 = complex of RNA polymerase II (phosphorylated):TFIIF complex, TFIIH, template DNA:30 nt transcript hybrid
  RNA polymerase II (phosphorylated):TFIIF complex = complex of TFIIF, RNA Polymerase II holoenzyme complex (phosphorylated)
  TFIIF = complex of GTF2F2, GTF2F1
  RNA Polymerase II holoenzyme complex (phosphorylated) = complex of POLR2J, POLR2G, POLR2H, POLR2E, POLR2L, POLR2B, POLR2K, POLR2I, POLR2D, POLR2C, POLR2F, p-S5(CTD)-POLR2A
  p-S5(CTD)-POLR2A: with O-phospho-L-serine at 1843, O-phospho-L-serine at 1850, O-phospho-L-serine at 1857, O-phospho-L-serine at 1864, O-phospho-L-serine at 1871, O-phospho-L-serine at 1878, O-phospho-L-serine at 1892, O-phospho-L-serine at 1899, O-phospho-L-serine at 1906, O-phospho-L-serine at 1913, O-phospho-L-serine at 1920, O-phospho-L-serine at 1927, O-phospho-L-serine at 1934
  TFIIH = complex of GTF2H2, GTF2H5, ERCC2, ERCC3, GTF2H4, CAK, GTF2H1, GTF2H3
  CAK = complex of CDK7, MNAT1, CCNH
  RNA Pol II with phosphorylated CTD: CE complex = complex of RNA polymerase II (phosphorylated):TFIIF complex, RNGTT, TFIIH, template DNA:30 nt transcript hybrid
PMID: 24354960
Follows, from another pathway: Phosphorylation (Ser5) of RNA pol II CTD (in RNA Pol II CTD phosphorylation and interaction with CE)
Leads to: step 2

Step 2: Activation of GT
Reaction: RNA Pol II with phosphorylated CTD: CE complex → RNA Pol II with phosphorylated CTD: CE complex with activated GT
Compartment: nucleoplasm
At the beginning of this reaction, 1 molecule of 'RNA Pol II with phosphorylated CTD: CE complex' is present. At the end of this reaction, 1 molecule of 'RNA Pol II with phosphorylated CTD: CE complex with activated GT' is present.
This reaction takes place in the 'nucleus'.
Where:
  RNA Pol II with phosphorylated CTD: CE complex with activated GT = complex of RNA polymerase II (phosphorylated):TFIIF complex, RNGTT, TFIIH, template DNA:30 nt transcript hybrid
PMID: 24354960
Leads to: step 3

Step 3: SPT5 subunit of Pol II binds the RNA triphosphatase (RTP)
Reaction: RNMT + RNA Pol II with phosphorylated CTD: CE complex with activated GT + p-SUPT5H → CE:Pol II CTD:Spt5 complex
Compartment: nucleoplasm
The capping enzyme interacts with the Spt5 subunit of transcription elongation factor DSIF. This interaction may couple the capping reaction with promoter escape or elongation, thereby acting as a "checkpoint" to assure that capping has occurred before the polymerase proceeds to make the rest of the transcript (Gonatopoulos-Pournatzis et al.2011).
Where:
  p-SUPT5H: with phosphorylated residue
  CE:Pol II CTD:Spt5 complex = complex of RNGTT, RNA polymerase II (phosphorylated):TFIIF complex, TFIIH, RNMT, template DNA:30 nt transcript hybrid, p-SUPT5H
PMID: 24354960
Leads to: step 4

Step 4: Capping complex formation
Reaction: DNA + CE:Pol II CTD:Spt5 complex + nascent pre-mRNA transcript → Capping complex (initial)
Compartment: nucleoplasm
The capping enzyme binds the 5'-end of the nascent transcript soon after it is synthesized on the DNA template, and results in the formation of the capping complex along with the C-terminal domain of RNA polymerase II, and Spt5 (Heidemann et al. 2013, Buratowski 2009, Schoenberg and Maquat 2009).
Where:
  Capping complex (initial) = complex of DNA, CE:Pol II CTD:Spt5 complex, nascent pre-mRNA transcript
PMID: 24354960, 22982363, 19729311, 19941815
Leads to: step 5

Step 5: Hydrolysis of the 5'-end of the nascent transcript by the capping enzyme
Reaction: Capping complex (initial) → Capping complex (hydrolyzed) + Pi
Compartment: nucleoplasm
Catalyst: Capping complex (initial), polynucleotide 5'-phosphatase activity (active unit: RNGTT) (EC 3.1.3.33)
After the capping complex is formed, the RNA triphosphatase activity of the capping enzyme hydrolyzes the 5'-end phosphate group of the nascent mRNA transcript to a diphosphate.
The RNA triphosphatase (RTP) domain of mammalian capping enzyme is a member of a superfamily of phosphatases that include the protein tyrosine phosphatases, some lipid phosphatases, and several nucleic acid phosphatases. This family uses a conserved nucleophilic cysteine residue to attack the target phosphate. A transient phospho-cysteinyl enzyme intermediate is then hydrolyzed to regenerate the enzyme active site. It should be noted that while higher eukaryotic capping enzymes use PTP-like triphosphatase domains, the yeast triphosphatases are a completely different class of enzymes. The yeast RTPs are metal-dependent phosphatases. RNA 5'-triphosphatase (RTP) catalyzed first reaction can be represented as:pppN(pN)n + GTP -> ppN(pN)n + Pi; (n=20-25)
Where:
  Capping complex (hydrolyzed) = complex of DNA, Nascent pre-mRNA with hydrolysed 5'-end, CE:Pol II CTD:Spt5 complex
PMID: 9512541
Leads to: step 6

Step 6: Formation of the CE:GMP intermediate complex
Reaction: Capping complex (hydrolyzed) + GTP → GDP + Capping complex (intermediate)
Compartment: nucleoplasm
Catalyst: Capping complex (hydrolyzed), mRNA guanylyltransferase activity (EC 2.7.7.50)
A highly conserved lysine within the guanylyltransferase (GT) site of the mRNA capping enzyme attacks the alpha-phosphate of GTP. An enzyme-GMP covalent intermediate is formed.
Where:
  Capping complex (intermediate) = complex of DNA, Nascent pre-mRNA with hydrolysed 5'-end, Covalent CE:GMP intermediate complex
  Covalent CE:GMP intermediate complex = complex of GMP, CE:Pol II CTD:Spt5 complex
  GMP = guanosine 5'-monophosphate(2-)
PMID: 9512541
Leads to: step 7

Step 7: Transfer of GMP from the capping enzyme GT site to 5'-end of mRNA
Reaction: Capping complex (intermediate) → Capping complex (GpppN..)
Compartment: nucleoplasm
Catalyst: Capping complex (intermediate), mRNA guanylyltransferase activity (EC 2.7.7.50)
The diphosphate 5'-end of the mRNA is joined to the GMP, releasing it from the enzyme. At this time, it is unclear how the RNA diphosphate end is transferred from the active site of the triphosphatase to the guanylyltransferase site. The covalent enzyme-GMP complex can form in the absence of RNA.
Guanylyltransferase (GT) catalyzed second reaction can be represented as:ppN(pN)n + GTP -> GpppN(pN)n + PPi
(Yamada-Okabe et al. 1998).
Where:
  Capping complex (GpppN..) = complex of DNA, CE:Pol II CTD:Spt5 complex, Nascent pre-mRNA with 5'-GMP associated with CE
PMID: 9512541
Leads to: step 8

Step 8: Dissociation of transcript with 5'-GMP from GT
Reaction: Capping complex (GpppN..) → Capping complex (with freed 5'- GMP)
Compartment: nucleoplasm
GMP capped mRNA transcript dissociates from GT for further modification (Yamada-Okabe et al. 1998).
Where:
  Capping complex (with freed 5'- GMP) = complex of DNA, Nascent pre-mRNA with 5'-GMP dissociated from CE, CE:Pol II CTD:Spt5 complex
PMID: 9512541
Leads to: step 9

Step 9: Methylation of GMP-cap by RNA Methyltransferase
Reaction: Capping complex (with freed 5'- GMP) + SAM → mRNA capping factors + TFIIH + SAH + p-SUPT5H + RNA Polymerase II (phosphorylated):TFIIF:capped pre-mRNA
Compartment: nucleoplasm
Catalyst: Capping complex (with freed 5'- GMP), mRNA 5'-cap (guanine-N7-)-methyltransferase activity (active unit: RNMT) (EC 2.1.1.56)
In the final step of the capping reaction, the methyltransferase takes a methyl group from S-adenosyl-methionine to the N7 position of the cap guanine. N7G-methyltransferase (MT) mediated reaction can be represented as:
GpppN(pN)n + S-adenosylmethionine (Adomet) ->m7GpppN(pN)n + S-adenosylhomocysteine (Adohcy).
Where:
  SAM = S-adenosyl-L-methionine zwitterion
  mRNA capping factors = complex of RNGTT, RNMT
  SAH = S-adenosyl-L-homocysteine zwitterion
  RNA Polymerase II (phosphorylated):TFIIF:capped pre-mRNA = complex of capped pre-mRNA, RNA polymerase II (phosphorylated):TFIIF complex
PMID: 9790902
Leads to: step 11

Step 10: Formation of cap binding complex (CBC)
Reaction: NCBP2 + NCBP1 → Cap Binding Complex (CBC)
Compartment: nucleoplasm
At the beginning of this reaction, 1 molecule of 'CBP80', and 1 molecule of 'CBP20' are present. At the end of this reaction, 1 molecule of 'Cap Binding Complex (CBC)' is present (Glover-Cutter et al., 2008, Görnemann et al., 2005, Narita et al., 2007).
This reaction takes place in the nucleus.
Where:
  Cap Binding Complex (CBC) = complex of NCBP2, NCBP1
PMID: 15989964, 17499042, 18157150, 28297668
Leads to: step 11

Step 11: Recognition and binding of the mRNA cap by the cap-binding complex
Reaction: Cap Binding Complex (CBC) + RNA Polymerase II (phosphorylated):TFIIF:capped pre-mRNA → capped pre-mRNA:CBC:RNA Pol II (phosphorylated) complex
Compartment: nucleoplasm
The cap binding complex binds to the methylated GMP cap on the nascent mRNA transcript (Gonatopoulos-Pournatzis & Cowling 2014).
Where:
  capped pre-mRNA:CBC:RNA Pol II (phosphorylated) complex = complex of Cap Binding Complex (CBC), RNA Polymerase II (phosphorylated):TFIIF:capped pre-mRNA
PMID: 24354960
Leads on, in another pathway, to: Binding of SLBP to Replication-Dependent Histone Pre-mRNA (in SLBP Dependent Processing of Replication-Dependent Histone Pre-mRNAs); Recruitment of U7 snRNP:ZFP100 complex to the Histone Pre-mRNA (in SLBP independent Processing of Histone Pre-mRNAs); Recognition of AAUAAA sequence by CPSF (in Processing of Intronless Pre-mRNAs); Internal Methylation of mRNA (in Processing of Capped Intron-Containing Pre-mRNA); Hypophosphorylation of RNA Pol II CTD by FCP1P protein (in Formation of the Early Elongation Complex)

Members (29): CCNH, CDK7, ERCC2, ERCC3, GTF2F1, GTF2F2, GTF2H1, GTF2H2, GTF2H3, GTF2H4, GTF2H5, MNAT1, NCBP1, NCBP2, POLR2A, POLR2B, POLR2C, POLR2D, POLR2E, POLR2F, POLR2G, POLR2H, POLR2I, POLR2J, POLR2K, POLR2L, RNGTT, RNMT, SUPT5H